Pathway figure: Schematic diagram showing the ARV or UV-ARV-induced DR4/DR5 expression of PGC cells is dependent on σC-triggering the TLR3/P38/P53/DR4/DR5 pathway
Paper: Oncolytic avian reovirus-sensitized tumor infiltrating CD8+ T cells triggering immunogenic apoptosis in gastric cancer. Yi-Ying Wu, et al. Cell Commun Signal. 2024;22(NA). PMC11494775, F9
Candidate Homo sapiens genes, from OCR of the figure and alias matching: TLR3, TNFSF10, IFNA1, TNFRSF10B, HLA-DRB4, TNFRSF10A, TP53, TP63, TP73, CRK, MAPK14, MAPK1, AIMP2, GRAP2, AHSA1, POLDIP2, MAPK11, MAPK12, MAPK13, PGC

Caption: Schematic diagram showing the ARV or UV-ARV-induced DR4/DR5 expression of PGC cells is dependent on σC-triggering the TLR3/P38/P53/DR4/DR5 pathway. ARV σC and UV-ARV σC activate CD8+TILs to induce immunogenic apoptosis through the TLR3/NF-κb/IFN-γ/TRAIL pathway. ARV σC and UV-ARV σC activate CD8+TILs to kill PGC cells. TILs: Tumor-infiltrating lymphocytes. PGC cells: Primary gastric cancer cells
